microRNA: hsa-miR-335-3p
Species: Homo sapiens
Database: DIANA-TarBase

Experimentally supported targets (33):
- ARL8B (ARF like GTPase 8B)
- B3GNT2 (UDP-GlcNAc:betaGal beta-1,3-N-acetylglucosaminyltransferase 2)
- CBFB (core-binding factor subunit beta)
- DIPK1A (divergent protein kinase domain 1A)
- FNDC3A (fibronectin type III domain containing 3A)
- G3BP1 (G3BP stress granule assembly factor 1)
- GOLT1B (golgi transport 1B)
- HEYL (hes related family bHLH transcription factor with YRPW motif like)
- IPCEF1 (interaction protein for cytohesin exchange factors 1)
- IREB2 (iron responsive element binding protein 2)
- LNPEP (leucyl and cystinyl aminopeptidase)
- LPAR6 (lysophosphatidic acid receptor 6)
- LYSMD3 (LysM domain containing 3)
- MTRNR2L12 (MT-RNR2 like 12 (pseudogene))
- NSD1 (nuclear receptor binding SET domain protein 1)
- PRDM2 (PR/SET domain 2)
- PTPN11 (protein tyrosine phosphatase non-receptor type 11)
- RAP2B (RAP2B, member of RAS oncogene family)
- RNF111 (ring finger protein 111)
- RRN3 (RNA polymerase I transcription factor RRN3)
- SAMD9L (sterile alpha motif domain containing 9 like)
- SIRT7 (sirtuin 7)
- SLC8A1 (solute carrier family 8 member A1)
- SP100 (SP100 nuclear body protein)
- SPARC (secreted protein acidic and cysteine rich)
- TNFAIP3 (TNF alpha induced protein 3)
- TNFRSF11A (TNF receptor superfamily member 11a)
- TP53INP1 (tumor protein p53 inducible nuclear protein 1)
- TPM4 (tropomyosin 4)
- TRUB1 (TruB pseudouridine synthase family member 1)
- UBE2D2 (ubiquitin conjugating enzyme E2 D2)
- UCHL1 (ubiquitin C-terminal hydrolase L1)
- ZKSCAN1 (zinc finger with KRAB and SCAN domains 1)
